Organism: Homo sapiens
Source: iPTMnet

Substrates (phosphorylation sites) (1):
- NRAS (NRAS proto-oncogene, GTPase): S89 (SIGNOR); S89 (UniProt); PMID 30712867

Enzyme: STK19 (winged helix repair factor 1)
